Lipid droplets;Vesicles
Organism: Homo sapiens
Source: HPA subcellular, main location

Members (7):
ARSD, FIG4, IQSEC2, KRT222, PLIN5, SEMA4G, VWA8